Pathway: D-glucarate degradation
Organism: Saccharopolyspora erythraea (strain ATCC 11635 / DSM 40517 / JCM 4748 / NBRC 13426 / NCIMB 8594 / NRRL 2338)

Class: Carbohydrate acid metabolism

Sub-pathway: 2,5-dioxopentanoate from D-glucarate
Step 2 of 2: Probable 5-dehydro-4-deoxyglucarate dehydratase, gene SACE_0344, UniProt A4F6L9, EC 4.2.1.41
  5-dehydro-4-deoxy-D-glucarate + H(+) = 2,5-dioxopentanoate + CO2 + H2O [RHEA:24608]
  Evidence for the pathway: by sequence model
